Vmn1r48 (MGI:MGI:2148508)
Organism: Mus musculus
Type: Gene Ontology causal activity model

Annotated activities:
- Vmn1r48 acts causally upstream of or within sensory perception of chemical stimulus [author statement supported by traceable reference: PMID 11116090]
- Vmn1r48 has signaling receptor activity [sequence similarity: PMID 11116090]